Organism: Mus musculus
Source: TRRUST v2
Content: regulatory links found by sentence-based text mining and checked by hand

Activated targets (4):
- Ar (androgen receptor): PMID 15983373, 23145053
- Nfkbia (nuclear factor of kappa light polypeptide gene enhancer in B cells inhibitor, alpha): PMID 15811852
- Esrra (estrogen related receptor, alpha): PMID 19264843
- G6pc1 (glucose-6-phosphatase catalytic subunit 1): PMID 19039140

Targets, direction not stated (1):
- Adipoq (adiponectin, C1Q and collagen domain containing): PMID 18584035

Transcription factor: Ncoa2 (nuclear receptor coactivator 2)
